Copper
Carassius gibelio, Comparative Toxicogenomics Database, MeSH D003300

Copper results in increased expression of protein:
- APOA1, HSP70, TF (PMID 22480594)
